MNXR136138: aldehyde dehydrogenase (heptadecanal, NAD)

Reaction: NADH (MNXM10) + heptadecanoate (C17:0) (MNXM8705) = heptadecanal (MNXM18346) + NAD(+) (MNXM8) + H2O (WATER)
Not balanced or not checked.
Compounds:
- NADH (MNXM10; chebi:57945), C21H27N7O14P2, charge -2, SMILES NC(=O)C1=CN([C@@H]2O[C@H](COP(=O)([O-])OP(=O)([O-])OC[C@H]3O[C@@H](N4C=NC5=C4N=CN=C5N)[C@H](O)[C@@H]3O)[C@@H](O)[C@H]2O)C=CC1
- heptadecanoate (C17:0) (MNXM8705; seedM:cpd15609)
- heptadecanal (MNXM18346; chebi:138631), C17H34O, charge 0, SMILES CCCCCCCCCCCCCCCCC=O
- NAD(+) (MNXM8; chebi:57540), C21H26N7O14P2, charge -1, SMILES NC(=O)C1=CC=C[N+]([C@@H]2O[C@H](COP(=O)([O-])OP(=O)([O-])OC[C@H]3O[C@@H](N4C=NC5=C4N=CN=C5N)[C@H](O)[C@@H]3O)[C@@H](O)[C@H]2O)=C1
- H2O (WATER; mnx:WATER), H2O, charge 0, SMILES [H]O[H]

The same reaction in each source database:
- ModelSEED rxn09963 (aldehyde dehydrogenase (heptadecanal, NAD); ALDD17): H2O + NAD + heptadecanal = NADH + 2 H+ + heptadecanoate (C17:0)
